Aminopropionitrile
Mus musculus, Comparative Toxicogenomics Database, MeSH D000629

Aminopropionitrile results in decreased activity of protein:
- Lox (PMID 22367676)

Effects on cell and tissue processes:
- Aminopropionitrile results in decreased microtubule polymerization, in Endothelial Cells, Cell Line (PMID 22367676)
- [Doxorubicin affects nitrile metabolic process] which results in decreased abundance of Aminopropionitrile, in Kidney (PMID 39922518)
